Vitamin E (part 2 of 3)
Homo sapiens, Comparative Toxicogenomics Database, MeSH D014810

- [Selenium co-treated with Vitamin E] results in increased expression of FMO5 mRNA (PMID 19244175)
- [Selenium co-treated with Vitamin E] results in decreased expression of FOLH1 mRNA (PMID 19244175)
- Vitamin E inhibits the reaction [nitrofen results in decreased expression of FOXA2 mRNA] (PMID 16490937)
- [Selenium co-treated with Vitamin E] results in increased expression of FZR1 mRNA (PMID 19244175)
- [Selenium co-treated with Vitamin E] results in increased expression of GADD45A mRNA (PMID 19244175)
- [Selenium co-treated with Vitamin E] results in decreased expression of GALNT1 mRNA (PMID 19244175)
- [Selenium co-treated with Vitamin E] results in increased expression of GGT1 mRNA (PMID 19244175)
- [Selenium co-treated with Vitamin E] results in increased expression of GIPC1 mRNA (PMID 19244175)
- [Selenium co-treated with Vitamin E] results in decreased expression of GNAS mRNA (PMID 19244175)
- [Selenium co-treated with Vitamin E] results in decreased expression of GOLGA3 mRNA (PMID 19244175)
- [Selenium co-treated with Vitamin E] results in increased expression of GOLGA8A mRNA (PMID 19244175)
- [Selenium co-treated with Vitamin E] results in decreased expression of GPRIN2 mRNA (PMID 19244175)
- [Ascorbic Acid co-treated with Vitamin E] results in increased expression of GPX1 mRNA (PMID 22207723)
- [Vitamin A co-treated with Ascorbic Acid co-treated with Vitamin E] results in increased expression of GPX1 protein (PMID 17179735)
- Vitamin E inhibits the reaction [Aluminum results in decreased activity of GPX1 protein] (PMID 17709913)
- [Selenium co-treated with Vitamin E] results in decreased expression of GRINA mRNA (PMID 19244175)
- [Selenium co-treated with Vitamin E] results in increased expression of GRN mRNA (PMID 19244175)
- [Selenium co-treated with Vitamin E] results in increased expression of GSK3B mRNA (PMID 19244175)
- [Selenium co-treated with Vitamin E] results in decreased expression of GSTP1 mRNA (PMID 19244175)
- [Selenium co-treated with Vitamin E] results in increased expression of GTF2H2 mRNA (PMID 19244175)
- [Selenium co-treated with Vitamin E] results in decreased expression of GTPBP8 mRNA (PMID 19244175)
- [Selenium co-treated with Vitamin E] results in decreased expression of GUSBP15 mRNA (PMID 19244175)
- [Selenium co-treated with Vitamin E] results in decreased expression of H6PD mRNA (PMID 19244175)
- [Selenium co-treated with Vitamin E] results in increased expression of HAUS3 mRNA (PMID 19244175)
- [Selenium co-treated with Vitamin E] results in decreased expression of HBA2 mRNA (PMID 19244175)
- [Selenium co-treated with Vitamin E] results in increased expression of HES1 mRNA (PMID 19244175)
- [Selenium co-treated with Vitamin E] results in decreased expression of HIPK2 mRNA (PMID 19244175)
- [Selenium co-treated with Vitamin E] results in decreased expression of HMGB1 mRNA (PMID 19244175)
- [Selenium co-treated with Vitamin E] results in decreased expression of HMGXB4 mRNA (PMID 19244175)
- [Vitamin E co-treated with bioallethrin] results in increased expression of HMOX1 protein (PMID 35511042)
- Vitamin E inhibits the reaction [Polychlorinated Biphenyls analog results in increased expression of HMOX1 protein] (PMID 24361488)
- [Selenium co-treated with Vitamin E] results in decreased expression of HNMT mRNA (PMID 19244175)
- [Selenium co-treated with Vitamin E] results in decreased expression of HOMER1 mRNA (PMID 19244175)
- [Selenium co-treated with Vitamin E] results in decreased expression of HOOK1 mRNA (PMID 19244175)
- [Selenium co-treated with Vitamin E] results in decreased expression of HPCAL1 mRNA (PMID 19244175)
- [Selenium co-treated with Vitamin E] results in increased expression of HRAS mRNA (PMID 19244175)
- [Selenium co-treated with Vitamin E] results in decreased expression of HSP90AA1 mRNA (PMID 19244175)
- [Selenium co-treated with Vitamin E] results in decreased expression of HSP90B1 mRNA (PMID 19244175)
- [Selenium co-treated with Vitamin E] results in increased expression of HSPA4 mRNA (PMID 19244175)
- [Selenium co-treated with Vitamin E] results in decreased expression of HSPA9 mRNA (PMID 19244175)
- Vitamin E inhibits the reaction [cinnamaldehyde affects the localization of HTRA2 protein] (PMID 15566391)
- [Selenium co-treated with Vitamin E] results in increased expression of IARS1 mRNA (PMID 19244175)
- [Selenium co-treated with Vitamin E] results in decreased expression of ICA1 mRNA (PMID 19244175)
- [Vitamin E co-treated with Bezafibrate] results in decreased expression of ICAM1 protein modified form (PMID 14602771)
- Vitamin E inhibits the reaction [2,3,5-trichloro-6-phenyl-(1,4)benzoquinone results in increased expression of ICAM1 protein] (PMID 35349355)
- Vitamin E inhibits the reaction [Norepinephrine results in increased expression of ICAM1 mRNA] (PMID 23114885)
- Vitamin E inhibits the reaction [Simvastatin results in decreased expression of ICAM1 protein modified form] (PMID 14602771)
- [Selenium co-treated with Vitamin E] results in increased expression of IDH3G mRNA (PMID 19244175)
- [Selenium co-treated with Vitamin E] results in increased expression of IDUA mRNA (PMID 19244175)
- [Selenium co-treated with Vitamin E] results in increased expression of IF2 mRNA (PMID 19244175)
- [Selenium co-treated with Vitamin E] results in decreased expression of IFT74 mRNA (PMID 19244175)
- Rutin results in increased susceptibility to [Vitamin E results in decreased expression of IGF1R protein] (PMID 20015448)
- Vitamin E inhibits the reaction [Oleic Acid results in decreased secretion of IL10 protein] (PMID 26539118)
- Vitamin E inhibits the reaction [2,3,5-trichloro-6-phenyl-(1,4)benzoquinone results in increased expression of IL1B protein] (PMID 35349355)
- [Selenium co-treated with Vitamin E] results in decreased expression of IL4R mRNA (PMID 19244175)
- [Vitamin E co-treated with Quercetin co-treated with kaempferol co-treated with 3,4-dihydroxyphenylethanol] results in decreased expression of IL5 mRNA (PMID 16797527)
- [Vitamin E co-treated with Quercetin co-treated with kaempferol co-treated with 3,4-dihydroxyphenylethanol] results in decreased expression of IL6 mRNA (PMID 16797527)
- Vitamin E inhibits the reaction [2,3,5-trichloro-6-phenyl-(1,4)benzoquinone results in increased expression of IL6 protein] (PMID 35349355)
- Vitamin E inhibits the reaction [Oleic Acid results in increased secretion of IL6 protein] (PMID 26539118)
- [Selenium co-treated with Vitamin E] results in increased expression of ILF3 mRNA (PMID 19244175)
- [Selenium co-treated with Vitamin E] results in decreased expression of INTS6 mRNA (PMID 19244175)
- [Selenium co-treated with Vitamin E] results in decreased expression of IQCB1 mRNA (PMID 19244175)
- [Selenium co-treated with Vitamin E] results in decreased expression of IQCK mRNA (PMID 19244175)
- [Selenium co-treated with Vitamin E] results in decreased expression of IRF9 mRNA (PMID 19244175)
- Rutin results in increased susceptibility to [Vitamin E results in decreased expression of IRS1 protein] (PMID 20015448)
- Vitamin E results in increased susceptibility to [Rutin results in decreased expression of IRS1 protein] (PMID 20015448)
- [Selenium co-treated with Vitamin E] results in increased expression of ITGA3 mRNA (PMID 19244175)
- Rutin results in increased susceptibility to [Vitamin E results in decreased expression of JUN protein] (PMID 20015448)
- Vitamin E results in increased susceptibility to [Rutin results in decreased expression of JUN protein] (PMID 20015448)
- [Selenium co-treated with Vitamin E] results in decreased expression of KAT5 mRNA (PMID 19244175)
- Vitamin E inhibits the reaction [TNF protein results in decreased activity of KCNH2 protein] (PMID 14973143)
- [Selenium co-treated with Vitamin E] results in increased expression of KCTD17 mRNA (PMID 19244175)
- [Selenium co-treated with Vitamin E] results in increased expression of KL mRNA (PMID 19244175)
- [Selenium co-treated with Vitamin E] results in decreased expression of KLHL20 mRNA (PMID 19244175)
- [Selenium co-treated with Vitamin E] results in increased expression of KLHL24 mRNA (PMID 19244175)
- [Selenium co-treated with Vitamin E] results in increased expression of KLHL9 mRNA (PMID 19244175)
- [Selenium co-treated with Vitamin E] results in increased expression of KMT2B mRNA (PMID 19244175)
- [Selenium co-treated with Vitamin E] results in decreased expression of KPNA1 mRNA (PMID 19244175)
- [Selenium co-treated with Vitamin E] results in decreased expression of KPNB1 mRNA (PMID 19244175)
- [Selenium co-treated with Vitamin E] results in decreased expression of KTN1 mRNA (PMID 19244175)
- [Selenium co-treated with Vitamin E] results in decreased expression of LBHD1 mRNA (PMID 19244175)
- [Selenium co-treated with Vitamin E] results in decreased expression of LIMCH1 mRNA (PMID 19244175)
- [Selenium co-treated with Vitamin E] results in decreased expression of LIPT1 mRNA (PMID 19244175)
- [Selenium co-treated with Vitamin E] results in increased expression of LMAN2 mRNA (PMID 19244175)
- [Selenium co-treated with Vitamin E] results in decreased expression of LPAR2 mRNA (PMID 19244175)
- [Selenium co-treated with Vitamin E] results in increased expression of LRRC47 mRNA (PMID 19244175)
- [Selenium co-treated with Vitamin E] results in increased expression of LYPLA2 mRNA (PMID 19244175)
- [Selenium co-treated with Vitamin E] results in decreased expression of MAP3K8 mRNA (PMID 19244175)
- [Selenium co-treated with Vitamin E] results in decreased expression of MBNL1 mRNA (PMID 19244175)
- [Selenium co-treated with Vitamin E] results in increased expression of MCRS1 mRNA (PMID 19244175)
- [Selenium co-treated with Vitamin E] results in increased expression of MDK mRNA (PMID 19244175)
- [Selenium co-treated with Vitamin E] results in decreased expression of MDM1 mRNA (PMID 19244175)
- [Selenium co-treated with Vitamin E] results in increased expression of MED15 mRNA (PMID 19244175)
- [Selenium co-treated with Vitamin E] results in increased expression of MFGE8 mRNA (PMID 19244175)
- [Selenium co-treated with Vitamin E] results in decreased expression of MLEC mRNA (PMID 19244175)
- [Selenium co-treated with Vitamin E] results in increased expression of MLF2 mRNA (PMID 19244175)
- [Vitamin E co-treated with Hydrogen Peroxide] results in increased methylation of MLH1 promoter (PMID 29854080)
- [Selenium co-treated with Vitamin E] results in increased expression of MLN51 mRNA (PMID 19244175)
- [Selenium co-treated with Vitamin E] results in increased expression of MMS19 mRNA (PMID 19244175)
- [Selenium co-treated with Vitamin E] results in increased expression of MPST mRNA (PMID 19244175)
- [Selenium co-treated with Vitamin E] results in increased expression of MRPL2 mRNA (PMID 19244175)
- [Selenium co-treated with Vitamin E] results in increased expression of MRPL4 mRNA (PMID 19244175)
- [Selenium co-treated with Vitamin E] results in decreased expression of MRPL44 mRNA (PMID 19244175)
- [Selenium co-treated with Vitamin E] results in increased expression of MTCH2 mRNA (PMID 19244175)
- [Selenium co-treated with Vitamin E] results in increased expression of MTF1 mRNA (PMID 19244175)
- [Selenium co-treated with Vitamin E] results in increased expression of MYL6 mRNA (PMID 19244175)
- [Selenium co-treated with Vitamin E] results in increased expression of MYO18A mRNA (PMID 19244175)
- [Selenium co-treated with Vitamin E] results in decreased expression of MYO6 mRNA (PMID 19244175)
- [Selenium co-treated with Vitamin E] results in decreased expression of N4BP2L2 mRNA (PMID 19244175)
- [Selenium co-treated with Vitamin E] results in increased expression of NCDN mRNA (PMID 19244175)
- [Selenium co-treated with Vitamin E] results in decreased expression of NCOA2 mRNA (PMID 19244175)
- [Selenium co-treated with Vitamin E] results in decreased expression of NDUFA7 mRNA (PMID 19244175)
- [Selenium co-treated with Vitamin E] results in increased expression of NEDD8 mRNA (PMID 19244175)
- [Selenium co-treated with Vitamin E] results in decreased expression of NEK1 mRNA (PMID 19244175)
- [Selenium co-treated with Vitamin E] results in decreased expression of NEK2 mRNA (PMID 19244175)
- [Selenium co-treated with Vitamin E] results in increased expression of NELFA mRNA (PMID 19244175)
- [Selenium co-treated with Vitamin E] results in increased expression of NF2 mRNA (PMID 19244175)
- [Selenium co-treated with Vitamin E] results in decreased expression of NFAT5 mRNA (PMID 19244175)
- [Selenium co-treated with Vitamin E] results in decreased expression of NFE2L2 mRNA (PMID 19244175)
- Vitamin E inhibits the reaction [bioallethrin results in increased expression of NFE2L2 protein] (PMID 35511042)
- Vitamin E inhibits the reaction [Polychlorinated Biphenyls analog results in increased expression of NFE2L2 protein] (PMID 24361488)
- Vitamin E inhibits the reaction [Norepinephrine affects the localization of NFKB1 protein] (PMID 23114885)
- Vitamin E inhibits the reaction [Hydrogen Peroxide results in decreased expression of NFKBIA protein] (PMID 15081873)
- Vitamin E inhibits the reaction [Hydrogen Peroxide results in increased degradation of NFKBIA protein] (PMID 15081873)
- Vitamin E inhibits the reaction [nitrofen results in decreased expression of NKX2-1 mRNA] (PMID 16490937)
- [Selenium co-treated with Vitamin E] results in decreased expression of NOL3 mRNA (PMID 19244175)
- [Selenium co-treated with Vitamin E] results in decreased expression of NOL8 mRNA (PMID 19244175)
- [Selenium co-treated with Vitamin E] results in decreased expression of NOLC1 mRNA (PMID 19244175)
- [Selenium co-treated with Vitamin E] results in decreased expression of NOP56 mRNA (PMID 19244175)
- [Selenium co-treated with Vitamin E] results in increased expression of NOSIP mRNA (PMID 19244175)
- [Selenium co-treated with Vitamin E] results in increased expression of NPEPL1 mRNA (PMID 19244175)
- [Vitamin E co-treated with bioallethrin] results in increased expression of NQO1 protein (PMID 35511042)
- [Selenium co-treated with Vitamin E] results in increased expression of NT5DC2 mRNA (PMID 19244175)
- [Selenium co-treated with Vitamin E] results in increased expression of OGFR mRNA (PMID 19244175)
- [Selenium co-treated with Vitamin E] results in decreased expression of OSBPL1A mRNA (PMID 19244175)
- [Selenium co-treated with Vitamin E] results in decreased expression of OVGP1 mRNA (PMID 19244175)
- [Selenium co-treated with Vitamin E] results in decreased expression of PA2G4 mRNA (PMID 19244175)
- [Selenium co-treated with Vitamin E] results in increased expression of PAFAH1B1 mRNA (PMID 19244175)
- [Selenium co-treated with Vitamin E] results in decreased expression of PAOX mRNA (PMID 19244175)
- Vitamin E inhibits the reaction [Benzo(a)pyrene results in increased expression of PARP1 protein] (PMID 24664296)
- Vitamin E inhibits the reaction [osimertinib results in increased expression of PARP1 protein modified form] (PMID 28237877)
- [Selenium co-treated with Vitamin E] results in increased expression of PCSK7 mRNA (PMID 19244175)
- [Selenium co-treated with Vitamin E] results in decreased expression of PCYOX1L mRNA (PMID 19244175)
- [Selenium co-treated with Vitamin E] results in decreased expression of PDE8A mRNA (PMID 19244175)
- [Selenium co-treated with Vitamin E] results in increased expression of PDGFA mRNA (PMID 19244175)
- [Selenium co-treated with Vitamin E] results in decreased expression of PDPK1 mRNA (PMID 19244175)
- [Selenium co-treated with Vitamin E] results in increased expression of PES1 mRNA (PMID 19244175)
- [Selenium co-treated with Vitamin E] results in decreased expression of PEX3 mRNA (PMID 19244175)
- [Selenium co-treated with Vitamin E] results in increased expression of PEX7 mRNA (PMID 19244175)
- [Selenium co-treated with Vitamin E] results in increased expression of PFN1 mRNA (PMID 19244175)
- [Selenium co-treated with Vitamin E] results in decreased expression of PGAP2 mRNA (PMID 19244175)
- [Selenium co-treated with Vitamin E] results in decreased expression of PGM3 mRNA (PMID 19244175)
- [Selenium co-treated with Vitamin E] results in decreased expression of PHLDA1 mRNA (PMID 19244175)
- [Selenium co-treated with Vitamin E] results in decreased expression of PIAS4 mRNA (PMID 19244175)
- [Selenium co-treated with Vitamin E] results in increased expression of PIH1D1 mRNA (PMID 19244175)
- [Selenium co-treated with Vitamin E] results in increased expression of PIK3CD mRNA (PMID 19244175)
- [Selenium co-treated with Vitamin E] results in decreased expression of PITPNA mRNA (PMID 19244175)
- [Selenium co-treated with Vitamin E] results in increased expression of PITX1 mRNA (PMID 19244175)
- [Selenium co-treated with Vitamin E] results in decreased expression of PLA2G12A mRNA (PMID 19244175)
- [Selenium co-treated with Vitamin E] results in decreased expression of PLCB4 mRNA (PMID 19244175)
- [Selenium co-treated with Vitamin E] results in increased expression of PML mRNA (PMID 19244175)
- [Selenium co-treated with Vitamin E] results in increased expression of POLL mRNA (PMID 19244175)
- [Selenium co-treated with Vitamin E] results in decreased expression of PPAT mRNA (PMID 19244175)
- [Selenium co-treated with Vitamin E] results in increased expression of PPME1 mRNA (PMID 19244175)
- [Selenium co-treated with Vitamin E] results in decreased expression of PPP1R10 mRNA (PMID 19244175)
- [Selenium co-treated with Vitamin E] results in decreased expression of PPP1R9A mRNA (PMID 19244175)
- [Selenium co-treated with Vitamin E] results in increased expression of PPP2R1A mRNA (PMID 19244175)
- [Selenium co-treated with Vitamin E] results in increased expression of PPP6R2 mRNA (PMID 19244175)
- [Selenium co-treated with Vitamin E] results in decreased expression of PRKCI mRNA (PMID 19244175)
- [Selenium co-treated with Vitamin E] results in increased expression of PRMT1 mRNA (PMID 19244175)
- [Selenium co-treated with Vitamin E] results in increased expression of PRMT2 mRNA (PMID 19244175)
- [Selenium co-treated with Vitamin E] results in increased expression of PRPF6 mRNA (PMID 19244175)
- [Selenium co-treated with Vitamin E] results in decreased expression of PRRC2C mRNA (PMID 19244175)
- [Selenium co-treated with Vitamin E] results in increased expression of PRUNE1 mRNA (PMID 19244175)
- [Selenium co-treated with Vitamin E] results in increased expression of PTGES mRNA (PMID 19244175)
- Vitamin E inhibits the reaction [erastin analog results in increased expression of PTGS2 mRNA] (PMID 24439385)
- [Selenium co-treated with Vitamin E] results in increased expression of PTPA mRNA (PMID 19244175)
- [Selenium co-treated with Vitamin E] results in increased expression of PTPN6 mRNA (PMID 19244175)
- [Selenium co-treated with Vitamin E] results in decreased expression of PTX1 mRNA (PMID 19244175)
- [Selenium co-treated with Vitamin E] results in decreased expression of PWP1 mRNA (PMID 19244175)
- [Selenium co-treated with Vitamin E] results in decreased expression of PYCR3 mRNA (PMID 19244175)
- [Selenium co-treated with Vitamin E] results in increased expression of QTRT1 mRNA (PMID 19244175)
- [Selenium co-treated with Vitamin E] results in decreased expression of RAB2 mRNA (PMID 19244175)
- [Selenium co-treated with Vitamin E] results in decreased expression of RALBP1 mRNA (PMID 19244175)
- [Selenium co-treated with Vitamin E] results in decreased expression of RANBP2 mRNA (PMID 19244175)
- [Selenium co-treated with Vitamin E] results in increased expression of RANGAP1 mRNA (PMID 19244175)
- [Selenium co-treated with Vitamin E] results in increased expression of RASSF7 mRNA (PMID 19244175)
- [Selenium co-treated with Vitamin E] results in increased expression of RBBP4 mRNA (PMID 19244175)
- [Selenium co-treated with Vitamin E] results in decreased expression of RBBP6 mRNA (PMID 19244175)
- [Selenium co-treated with Vitamin E] results in decreased expression of RBM25 mRNA (PMID 19244175)
- [Selenium co-treated with Vitamin E] results in decreased expression of RECQL mRNA (PMID 19244175)
- Vitamin E inhibits the reaction [Norepinephrine affects the localization of REL protein] (PMID 23114885)
- Vitamin E inhibits the reaction [2,3,5-trichloro-6-phenyl-(1,4)benzoquinone results in increased phosphorylation of RELA protein] (PMID 35349355)
- Vitamin E inhibits the reaction [Norepinephrine affects the localization of RELA protein] (PMID 23114885)
- [Selenium co-treated with Vitamin E] results in decreased expression of RGPD8 mRNA (PMID 19244175)
- [Selenium co-treated with Vitamin E] results in decreased expression of RHOBTB1 mRNA (PMID 19244175)
- [Selenium co-treated with Vitamin E] results in decreased expression of RHOBTB3 mRNA (PMID 19244175)
- [Vitamin E co-treated with Quercetin co-treated with kaempferol co-treated with 3,4-dihydroxyphenylethanol] results in increased expression of RPA3 mRNA (PMID 16797527)
- [Selenium co-treated with Vitamin E] results in increased expression of RPS6KA1 mRNA (PMID 19244175)
- [Selenium co-treated with Vitamin E] results in increased expression of RPS6KA2 mRNA (PMID 19244175)
- [Selenium co-treated with Vitamin E] results in decreased expression of RRBP1 mRNA (PMID 19244175)
- [Selenium co-treated with Vitamin E] results in increased expression of RRP1 mRNA (PMID 19244175)
- [Selenium co-treated with Vitamin E] results in decreased expression of RSRC2 mRNA (PMID 19244175)
- [Selenium co-treated with Vitamin E] results in decreased expression of RTL8A mRNA (PMID 19244175)
- [Selenium co-treated with Vitamin E] results in decreased expression of RUNX1T1 mRNA (PMID 19244175)
- [Selenium co-treated with Vitamin E] results in decreased expression of RYBP mRNA (PMID 19244175)
- [Selenium co-treated with Vitamin E] results in decreased expression of SAMM50 mRNA (PMID 19244175)
- [Selenium co-treated with Vitamin E] results in decreased expression of SART3 mRNA (PMID 19244175)
- [Selenium co-treated with Vitamin E] results in decreased expression of SCAF11 mRNA (PMID 19244175)
- [Selenium co-treated with Vitamin E] results in increased expression of SCAMP3 mRNA (PMID 19244175)
- [Selenium co-treated with Vitamin E] results in decreased expression of SCAPER mRNA (PMID 19244175)
- [Selenium co-treated with Vitamin E] results in decreased expression of SCML1 mRNA (PMID 19244175)
- [Selenium co-treated with Vitamin E] results in decreased expression of SDCCAG8 mRNA (PMID 19244175)
- [Selenium co-treated with Vitamin E] results in decreased expression of SEC31A mRNA (PMID 19244175)
- [Selenium co-treated with Vitamin E] results in decreased expression of SEC62 mRNA (PMID 19244175)
- [Selenium co-treated with Vitamin E] results in decreased expression of SECISBP2L mRNA (PMID 19244175)
- [Vitamin E co-treated with Bezafibrate] results in decreased expression of SELE protein modified form (PMID 14602771)
- Vitamin E inhibits the reaction [Simvastatin results in decreased expression of SELE protein modified form] (PMID 14602771)
- [Selenium co-treated with Vitamin E] results in decreased expression of SET mRNA (PMID 19244175)
- [Selenium co-treated with Vitamin E] results in decreased expression of SETD6 mRNA (PMID 19244175)
- [Selenium co-treated with Vitamin E] results in decreased expression of SF1 mRNA (PMID 19244175)
- [Selenium co-treated with Vitamin E] results in increased expression of SF3A2 mRNA (PMID 19244175)
- [Selenium co-treated with Vitamin E] results in decreased expression of SF3B1 mRNA (PMID 19244175)
- Vitamin E inhibits the reaction [nitrofen results in decreased expression of SFTPB mRNA] (PMID 16490937)
- [Selenium co-treated with Vitamin E] results in increased expression of SGSM3 mRNA (PMID 19244175)
- [Selenium co-treated with Vitamin E] results in decreased expression of SLC11A2 mRNA (PMID 19244175)
- [Selenium co-treated with Vitamin E] results in decreased expression of SLC12A2 mRNA (PMID 19244175)
- [Selenium co-treated with Vitamin E] results in decreased expression of SLC25A16 mRNA (PMID 19244175)
- [Selenium co-treated with Vitamin E] results in increased expression of SLC29A1 mRNA (PMID 19244175)
- [Selenium co-treated with Vitamin E] results in decreased expression of SLC35D1 mRNA (PMID 19244175)
- [Selenium co-treated with Vitamin E] results in increased expression of SLC39A1 mRNA (PMID 19244175)
- [Selenium co-treated with Vitamin E] results in decreased expression of SMARCC1 mRNA (PMID 19244175)
- [Selenium co-treated with Vitamin E] results in increased expression of SMARCD2 mRNA (PMID 19244175)
- [Selenium co-treated with Vitamin E] results in decreased expression of SMG5 mRNA (PMID 19244175)
- [Selenium co-treated with Vitamin E] results in decreased expression of SNAP25 mRNA (PMID 19244175)
- [Ascorbic Acid co-treated with Vitamin E] results in increased expression of SOD1 mRNA (PMID 22207723)
- Vitamin E inhibits the reaction [Epinephrine results in increased activity of SOD1 protein] (PMID 11163531)
- Vitamin E inhibits the reaction [Epinephrine results in increased activity of SOD2 protein] (PMID 11163531)
- Vitamin E inhibits the reaction [Norepinephrine results in increased expression of SOD2 mRNA] (PMID 23114885)
- [Selenium co-treated with Vitamin E] results in decreased expression of SON mRNA (PMID 19244175)
- [Selenium co-treated with Vitamin E] results in decreased expression of SOS1 mRNA (PMID 19244175)
- [Selenium co-treated with Vitamin E] results in decreased expression of SOX4 mRNA (PMID 19244175)
- [Selenium co-treated with Vitamin E] results in decreased expression of SOX9 mRNA (PMID 19244175)
- [Selenium co-treated with Vitamin E] results in decreased expression of SPCS2 mRNA (PMID 19244175)
- [Selenium co-treated with Vitamin E] results in decreased expression of SPEN mRNA (PMID 19244175)
- [Selenium co-treated with Vitamin E] results in increased expression of SPSB3 mRNA (PMID 19244175)
- [Selenium co-treated with Vitamin E] results in increased expression of SPTAN1 mRNA (PMID 19244175)
- [Selenium co-treated with Vitamin E] results in decreased expression of SRPK1 mRNA (PMID 19244175)
- [Selenium co-treated with Vitamin E] results in decreased expression of SRRM2 mRNA (PMID 19244175)
- [Selenium co-treated with Vitamin E] results in decreased expression of SRSF7 mRNA (PMID 19244175)
- [Selenium co-treated with Vitamin E] results in increased expression of STAB1 mRNA (PMID 19244175)
- [Selenium co-treated with Vitamin E] results in increased expression of STARD5 mRNA (PMID 19244175)
- [Vitamin E co-treated with Quercetin co-treated with kaempferol co-treated with 3,4-dihydroxyphenylethanol] results in decreased expression of STAT2 mRNA (PMID 16797527)
- [Selenium co-treated with Vitamin E] results in increased expression of STT3A mRNA (PMID 19244175)
- [Selenium co-treated with Vitamin E] results in increased expression of SUPT5H mRNA (PMID 19244175)
- [Selenium co-treated with Vitamin E] results in increased expression of TARBP2 mRNA (PMID 19244175)
- [Selenium co-treated with Vitamin E] results in decreased expression of TAS2R14 mRNA (PMID 19244175)
- [Selenium co-treated with Vitamin E] results in decreased expression of TBC1D8B mRNA (PMID 19244175)
- [Selenium co-treated with Vitamin E] results in increased expression of TBC1D9B mRNA (PMID 19244175)
- [Selenium co-treated with Vitamin E] results in increased expression of TBCB mRNA (PMID 19244175)
- [Selenium co-treated with Vitamin E] results in decreased expression of TCAF1 mRNA (PMID 19244175)
- [Selenium co-treated with Vitamin E] results in increased expression of TCEA2 mRNA (PMID 19244175)
- [Selenium co-treated with Vitamin E] results in decreased expression of TCERG1 mRNA (PMID 19244175)
- [Selenium co-treated with Vitamin E] results in decreased expression of TCF7L2 mRNA (PMID 19244175)
- [Selenium co-treated with Vitamin E] results in decreased expression of TCTN1 mRNA (PMID 19244175)
- [Selenium co-treated with Vitamin E] results in decreased expression of TERF1 mRNA (PMID 19244175)
- [Selenium co-treated with Vitamin E] results in decreased expression of TGOLN2 mRNA (PMID 19244175)
- [Selenium co-treated with Vitamin E] results in decreased expression of THBD mRNA (PMID 19244175)
